Organism: Arabidopsis thaliana
Source: iPTMnet
Note: the organism is that of the substrates

Substrates (phosphorylation sites) (7):
- RCA (rubisco activase): T78 (UniProt); PMID 27064346
- AT1G77840 (Translation initiation factor IF2/IF5): S201 (UniProt); S428 (UniProt); S431 (UniProt); S433 (UniProt); T230 (UniProt); PMID 19509420
- PIL5 (phytochrome interacting factor 3-like 5): S202 (UniProt); S464 (UniProt); S465 (UniProt); S466 (UniProt); S469 (UniProt); T10 (UniProt); T197 (UniProt); PMID 21330376
- SIGF (RNApolymerase sigma-subunit F): S174 (UniProt); S176 (UniProt); S177 (UniProt); S180 (UniProt); S94 (UniProt); S95 (UniProt); T249 (UniProt); PMID 20088902
- CCA1 (circadian clock associated 1): S5 (UniProt); S6 (UniProt); PMID 14978263
- EIF2 BETA (eukaryotic translation initiation factor 2 beta subunit): S112 (UniProt); S42 (UniProt); S80 (UniProt); PMID 19509420
- EIF2A: S317 (UniProt); S322 (UniProt); PMID 19509420

Enzyme: CK2
